IMP Biosynthesis in Mus musculus
Subsystem of iMM1415, a genome-scale metabolic model of Mus musculus. It holds 10 reactions and 6 genes.

reaction | equation | compartment | EC | gene rule | PMID
GLUPRT: Glutamine phosphoribosyldiphosphate amidotransferase | L-Glutamine + H2O + 5-Phospho-alpha-D-ribose 1-diphosphate => L-Glutamate + Diphosphate + 5-Phospho-beta-D-ribosylamine | cytosol | 2.4.2.14 | Ppat | -
PRAGSr: Phosphoribosylglycinamide synthase | ATP C10H12N5O13P3 + Glycine + 5-Phospho-beta-D-ribosylamine <=> ADP C10H12N5O10P2 + N1-(5-Phospho-D-ribosyl)glycinamide + H+ + Phosphate | cytosol | 6.3.4.13 | Gart or Gart | -
GARFT: Phosphoribosylglycinamide formyltransferase | 10-Formyltetrahydrofolate + N1-(5-Phospho-D-ribosyl)glycinamide <=> N2-Formyl-N1-(5-phospho-D-ribosyl)glycinamide + H+ + 5,6,7,8-Tetrahydrofolate | cytosol | 2.1.2.2 | Gart or Gart | -
PRFGS: Phosphoribosylformylglycinamidine synthase | ATP C10H12N5O13P3 + N2-Formyl-N1-(5-phospho-D-ribosyl)glycinamide + L-Glutamine + H2O => ADP C10H12N5O10P2 + 2-(Formamido)-N1-(5-phospho-D-ribosyl)acetamidine + L-Glutamate + H+ + Phosphate | cytosol | 6.3.5.3 | Pfas | -
PRAIS: Phosphoribosylaminoimidazole synthase | ATP C10H12N5O13P3 + 2-(Formamido)-N1-(5-phospho-D-ribosyl)acetamidine => ADP C10H12N5O10P2 + 5-amino-1-(5-phospho-D-ribosyl)imidazole + 2 H+ + Phosphate | cytosol | 6.3.3.1 | Gart or Gart | -
AIRCr: Phosphoribosylaminoimidazole carboxylase | 5-amino-1-(5-phospho-D-ribosyl)imidazole + CO2 <=> 5-amino-1-(5-phospho-D-ribosyl)imidazole-4-carboxylate + H+ | cytosol | 4.1.1.21 | Paics | -
PRASCSi: Phosphoribosylaminoimidazolesuccinocarboxamide synthase | 5-amino-1-(5-phospho-D-ribosyl)imidazole-4-carboxylate + L-Aspartate + ATP C10H12N5O13P3 <=> (S)-2-[5-Amino-1-(5-phospho-D-ribosyl)imidazole-4-carboxamido]succinate + ADP C10H12N5O10P2 + H+ + Phosphate | cytosol | 6.3.2.6 | Paics | -
ADSL2r: Adenylosuccinate lyase | (S)-2-[5-Amino-1-(5-phospho-D-ribosyl)imidazole-4-carboxamido]succinate => 5-Amino-1-(5-Phospho-D-ribosyl)imidazole-4-carboxamide + Fumarate | cytosol | 4.3.2.2 | Adsl or Adsl | -
AICART: Phosphoribosylaminoimidazolecarboxamide formyltransferase | 10-Formyltetrahydrofolate + 5-Amino-1-(5-Phospho-D-ribosyl)imidazole-4-carboxamide <=> 5-Formamido-1-(5-phospho-D-ribosyl)imidazole-4-carboxamide + 5,6,7,8-Tetrahydrofolate | cytosol | 2.1.2.3 | Atic | -
IMPC: IMP cyclohydrolase | H2O + IMP C10H11N4O8P <=> 5-Formamido-1-(5-phospho-D-ribosyl)imidazole-4-carboxamide | cytosol | 2.1.2.3, 3.5.4.10 | Atic | -

Genes: Adsl, Atic, Paics, Gart, Ppat, Pfas